Potassium tert-Butoxide Promoted Proton Transfer-Electron Transfer in Aerobic C(sp3)–H Hydroxylations
Potassium tert-Butoxide Promoted
Proton Transfer-Electron Transfer in Aerobic C(sp3)–H
Hydroxylations. Changming Li, et al. Inorg Chem. 2026 Apr 28;65(18). PMC13169361, F6

Comparison between the carbanion pathway and the carbon radical pathway (A-PTET mechanism)
